pentabromopseudilin biosynthetic gene cluster from Pseudoalteromonas phenolica O-BC30 (MIBiG BGC0000890)

Organism: Pseudoalteromonas phenolica O-BC30 (NCBI taxon 1315281)
Biosynthetic class: other, aminocoumarin
Locus: KF540211.1. Evidence linking the locus to the compound: Heterologous expression
Annotation: completeness complete, quality questionable.

Compounds
- pentabromopseudilin: C10H4Br5NO, 548.6210 Da; moieties Pyrrole ring, bromophenol; SMILES C1=C(C=C(C(=C1C2=C(C(=C(N2)Br)Br)Br)O)Br)Br; bioactivity: antibacterial, cytotoxic, inhibitor; database ids pubchem:324093

Genes, in cluster order
- bmp10 (AHA34031.1): Bmp10, Ferredoxin Reductase. predicted role: biosynthetic, additional; domains Pyr_redox_2
- bmp9 (AHA34032.1): Bmp9, Ferredoxin
- bmp8 (AHA34033.1): bmp8
- bmp1 (AHA34034.1): Bmp1. predicted role: biosynthetic, additional; domain order PP-binding
- bmp2 (AHA34035.1): Bmp2. predicted role: biosynthetic, additional; domains Pyr_redox_2, Trp_halogenase
- bmp3 (AHA34036.1): Bmp3. predicted role: biosynthetic, additional; domains Acyl-CoA_dh_N, Acyl-CoA_dh_M, Acyl-CoA_dh_1
- bmp4 (AHA34037.1): Bmp4. predicted role: biosynthetic, additional; domain order AMP-binding
- bmp5 (AHA34038.1): Bmp5. predicted role: biosynthetic; domains FMO-like, Pyr_redox_2
- bmp6 (AHA34039.1): Bmp6. predicted role: biosynthetic; domains DUF98
- bmp7 (AHA34040.1): Bmp7. predicted role: biosynthetic; domains p450

References: PMID 24974229, PMID 19122661, PMID 24446431, PMID 7600609